Causal activity model. Organism: Danio rerio.

1. activity of fga [mutant phenotype: PMID 33166405]
   is causally upstream of or within platelet aggregation [mutant phenotype: PMID 33166405]

2. activity of fga [mutant phenotype: PMID 33166405]
   is causally upstream of or within blood coagulation, fibrin clot formation [mutant phenotype: PMID 33166405]
Other statements:
- blood coagulation, fibrin clot formation
- fga
- molecular_function
- platelet aggregation

Gene products: fga

Model: Blood coagulation, fibrin clot formation enabled by fga Drer